References for The Podocalyxin (PODXL) Family (TC 8.A.187)
==========================================================

Larrucea, S., N. Butta, E.G. Arias-Salgado, S. Alonso-Martin, M.S. Ayuso, and R. Parrilla. (2008). Expression of podocalyxin enhances the adherence, migration, and intercellular communication of cells. Exp Cell Res 314: 2004-2015.
Nagano, H., S. Ogata, S. Ito, T. Masuda, and S. Ohtsuki. (2022). Knockdown of Podocalyxin Post-Transcriptionally Induces the Expression and Activity of ABCB1/MDR1 in Human Brain Microvascular Endothelial Cells. J Pharm Sci. [Epub: Ahead of Print]